tert-Butylhydroperoxide
Oncorhynchus mykiss, Comparative Toxicogenomics Database, MeSH D020122

Interactions in context:
- tert-Butylhydroperoxide results in increased phosphorylation of and results in increased activity of MAPK1 protein (PMID 16672322)
- tert-Butylhydroperoxide results in increased phosphorylation of and results in increased activity of MAPK3 protein (PMID 16672322)
